Differential Retention and Loss of a Mycotoxin in Fungal Evolution
Differential Retention and Loss of a Mycotoxin in Fungal Evolution. Lin Chen, et al. Toxins (Basel). 2025 Jun;17(6). PMC12197560, F1

The biosynthetic pathway of OTA
